OptFlux repository model iNF518: Putative Transporters
Organism: Lactococcus lactis
1 reaction and 1 gene.

1. 4 aminobutyrateglutamate antiport
   4_Aminobutanoate [cytoplasm] + L_Glutamate [extracellular] <=> 4_Aminobutanoate [extracellular] + L_Glutamate [cytoplasm]
   Genes: llmg_1178